The proposed pathways of L-ascorbate (Asc) metabolism in plants
Ascorbate metabolism and the developmental demand for tartaric and oxalic acids in ripening grape berries. Vanessa J Melino, et al. BMC Plant Biol. 2009;9:145-145. PMC2797797, Figure 1

The proposed pathways of L-ascorbate (Asc) metabolism in plants. Single arrowed lines indicate one enzymatic step whilst dashed lines indicate multiple metabolic steps not shown in detail here. Black arrows represent steps in the primary Smirnoff-Wheeler Asc biosynthetic pathway, green arrows represent steps in the alternative 'carbon salvage' Asc biosynthetic pathway, blue arrows represent steps in Asc recycling and red arrows represent steps in Asc catabolism. Intermediates are represented by circles. Closed circles representing intermediates investigated in this study. The abbreviated names of enzymes catalysing individual steps are displayed in rectangular boxes. Shaded boxes highlight the genes encoding the enzymes investigated in this study. The Smirnoff-Wheeler primary Asc biosynthetic pathway enzymes include GDP-D-mannose-3,5-epimerase (GME), EC 5.1.3.18; GDP-L-galactose phosphorylase (VTC2), EC unassigned; L-galactose-1-phosphate phosphatase (VTC4), EC unassigned; L-galactose dehydrogenase (L-GalDH), EC unassigned; L-galactono-1,4-lactone dehydrogenase (GLDH), EC 1.3.2.3. The alternative Asc biosynthetic pathway enzymes include D-galacturonic acid reductase (GalUR), EC 1.1.1.203 and aldono-lactonase, EC 3.1.1-. Enzyme catalysed steps involved in recycling Asc include monodehydroascorbate reductase (MDAR), EC 1.6.5.4 and L-dehydroascorbate (DHAR), EC 1.8.5.1. C4/C5 cleavage of Asc in Vitaceous plants proceeds via the intermediates 2-keto-L-gulonic acid, L-idonic acid, 5-keto-D-gluconic acid, L-threo-tetruronate and L-tartrate. The only characterised enzyme of this pathway is L-idonate dehydrogenase (L-IdnDH), EC 1.1.1.264. C2/C3 cleavage of Asc or L-dehydroascorbate generates oxalate and L-threonate: this pathway may occur enzymatically or non-enzymatically.
